Ubiquinone biosynthesis in Cereibacter sphaeroides (strain KD131 / KCTC 12085) (Rhodobacter sphaeroides)

Class: Cofactor biosynthesis

Member: Ubiquinone/menaquinone biosynthesis C-methyltransferase UbiE, gene ubiE (RSKD131_2738), UniProt B9KQJ8, EC 2.1.1.163, 2.1.1.201
  a 2-demethylmenaquinol + S-adenosyl-L-methionine = a menaquinol + S-adenosyl-L-homocysteine + H(+) [RHEA:42640]
  a 2-methoxy-6-(all-trans-polyprenyl)benzene-1,4-diol + S-adenosyl-L-methionine = a 5-methoxy-2-methyl-3-(all-trans-polyprenyl)benzene-1,4-diol + S-adenosyl-L-homocysteine + H(+) [RHEA:28286]
  Evidence for the pathway: by sequence model
Member: Ubiquinone biosynthesis O-methyltransferase, gene ubiG (RSKD131_2572), UniProt B9KPP7, EC 2.1.1.222, 2.1.1.64
  a 3-demethylubiquinol + S-adenosyl-L-methionine = a ubiquinol + S-adenosyl-L-homocysteine + H(+) [RHEA:44380]
  a 3-(all-trans-polyprenyl)benzene-1,2-diol + S-adenosyl-L-methionine = a 2-methoxy-6-(all-trans-polyprenyl)phenol + S-adenosyl-L-homocysteine + H(+) [RHEA:31411]
  Function: O-methyltransferase that catalyzes the 2 O-methylation steps in the ubiquinone biosynthetic pathway.
  Evidence for the pathway: by sequence model
